Reaction: 3-(methylsulfanyl)propanoyl-CoA + diphosphate + AMP = ATP + CoA + 3-(methylsulfanyl)propanoate
Mass and charge balanced.
Compounds:
- 3-(methylsulfanyl)propanoyl-CoA (MNXM10065; chebi:82815), C25H38N7O17P3S2, charge -4, SMILES CSCCC(=O)SCCNC(=O)CCNC(=O)[C@H](O)C(C)(C)COP(=O)([O-])OP(=O)([O-])OC[C@H]1O[C@@H](N2C=NC3=C2N=CN=C3N)[C@H](O)[C@@H]1OP(=O)([O-])[O-]
- diphosphate (MNXM11; chebi:33019), HO7P2, charge -3, SMILES [H]OP(=O)([O-])OP(=O)([O-])[O-]
- AMP (MNXM728294; chebi:456215), C10H12N5O7P, charge -2, SMILES NC1=NC=NC2=C1N=CN2[C@@H]1O[C@H](COP(=O)([O-])[O-])[C@@H](O)[C@H]1O
- ATP (MNXM3; chebi:30616), C10H12N5O13P3, charge -4, SMILES NC1=NC=NC2=C1N=CN2[C@@H]1O[C@H](COP(=O)([O-])OP(=O)([O-])OP(=O)([O-])[O-])[C@@H](O)[C@H]1O
- CoA (MNXM727276; chebi:57287), C21H32N7O16P3S, charge -4, SMILES CC(C)(COP(=O)([O-])OP(=O)([O-])OC[C@H]1O[C@@H](N2C=NC3=C2N=CN=C3N)[C@H](O)[C@@H]1OP(=O)([O-])[O-])[C@@H](O)C(=O)NCCC(=O)NCCS
- 3-(methylsulfanyl)propanoate (MNXM727957; chebi:49016), C4H7O2S, charge -1, SMILES CSCCC(=O)[O-]

The same reaction in each source database:
- KEGG: ATP + 3-(Methylthio)propanoate + CoA <=> AMP + Diphosphate + 3-(Methylthio)propanoyl-CoA
- MetaCyc: 3-(methylsulfanyl)propanoate + coenzyme A + ATP => 3-(methylsulfanyl)propanoyl-CoA + AMP + diphosphate
- Rhea: 3-(methylsulfanyl)propanoate + ATP + CoA = 3-(methylsulfanyl)propanoyl-CoA + AMP + diphosphate
- ModelSEED: ATP + CoA + 3-Methylthiopropionate = PPi + AMP + H+ + 3-S-methylthiopropionyl-CoA

Names: 3-(methylthio)propanoate:CoA ligase (AMP-forming); 3-methylmercaptopropionyl-CoA ligase; RXN-12571.c; 3-(methylthio)propionate--CoA ligase
EC numbers: 6.2.1.-; 6.2.1.44 (3-(methylthio)propionate--CoA ligase)
Source identifiers: KEGG R10820, MetaCyc RXN-12571, Rhea 43052, ModelSEED rxn23009
MetaNetX MNXR114135
